SLC5A6: innate immunity interactions
Curated in InnateDB. Organism: Homo sapiens.

ERBB2IP physically interacts with SLC5A6 (physical interaction). peptide array, PMID 15123239; unspecified method, PMID 15123239